# Ceftizoxime
KEGG compound C06890

## Properties
- Formula: C13H13N5O5S2
- Exact mass: 383.0358
- Mol weight: 383.41

## Pathways
- Bile secretion (map04976)

## Classification
- Prodrugs [br08324.html]

## Comment
- Same as: D07658

## Cross-references
- CAS: 68401-81-0
- PubChem: 9107
- NIKKAJI: J37.178E
